PLXNB1: pathway-derived functional interactions
Reactome functional interaction network. Organism: Homo sapiens.

PLXNB1 acts on [catalysis, same complex, shared input] SEMA4D.
PLXNB1 acts on [catalysis] RHOA, RHOB, RHOC, RRAS.
PLXNB1 is functionally linked, without direction, to [same complex, shared input] ARHGAP35, ARHGEF11, ARHGEF12, GNA12, GNA13, RAC1, RHOD, RND1.
PLXNB1 is functionally linked, without direction, to [same complex] ERBB2, MET.